Reaction: dGTP + Single-stranded DNA <-> Diphosphate + Single-stranded DNA (SABIO-RK)

Homo sapiens: DNA-directed DNA polymerase (EC 2.7.7.7).
  Single-stranded DNA + dGTP => Diphosphate + Single-stranded DNA; rate law Michaelis-Menten; recombinant; pH 8.8; Vmax 3.08e-09 ± 1.8e-10 M s^-1, concentration(unknown compound) 1e-08 M, concentration(Single-stranded DNA) 2.5e-07 M, concentration(dGTP) 1e-05 to 0.003 M, Vmax/Km(dGTP) 0.0001925 s^-1, Km(dGTP) 1.6e-05 ± 5e-06 M